Pathway figure: Steroid biosynthesis pathway showing chemical conversion by CYP17A1, which is a bi-functional enzyme with hydroxylase and lyase activity that can be selectively inhibited by abiraterone and VT-464
Paper: Targeting of CYP17A1 Lyase by VT-464 Inhibits Adrenal and Intratumoral Androgen Biosynthesis and Tumor Growth of Castration Resistant Prostate Cancer. Sankar N. Maity, et al. Sci Rep. 2016;6:35354. PMC5066251, F1

Caption: (A) Steroid biosynthesis pathway showing chemical conversion by CYP17A1, which is a bi-functional enzyme with hydroxylase and lyase activity that can be selectively inhibited by abiraterone and VT-464. The leydig cells in testis primarily synthesize testosterone, which is converted to potent androgen DHT in prostate. The adrenal gland produces androgen precursor, DHEA, which can also be converted to DHT in prostate. Prostate tumors also contain CYP17A1 and other key steroidogenic enzymes that can drive intratumoral de novo steroid biosynthesis. The CYP17A1 hydroxylase activity mediates adrenal biosynthesis of glucocorticoids, which can be selectively inhibited by abiraterone. In relevance to prostate cancer modeling in mice, it is important to note that in contrast to men, male mice do not produce the adrenal androgen precursor DHEA but produce testosterone by testis. (B) Chemical structures of the nonsteroidal metallophile VT-464 and the steroid-based abiraterone.
